RHEA:70743: 1,2-di-(9Z,12Z-octadecadienoyl)-sn-glycero-3-phospho-N-methylethanolamine + S-adenosyl-L-methionine = 1,2-di-(9Z,12Z-octadecadienoyl)-sn-glycero-3-phospho-N,N-dimethylethanolamine + S-adenosyl-L-homocysteine + H(+)

Left side:
- 1,2-di-(9Z,12Z-octadecadienoyl)-sn-glycero-3-phospho-N-methylethanolamine [1,2-di-(9Z,12Z-octadecadienoyl)-sn-glycero-3-phospho-N-methylethanolamine zwitterion]: CHEBI:189848; formula C42H76NO8P, charge 0; SMILES CCCCC/C=C\C/C=C\CCCCCCCC(=O)OC[C@H](COP(=O)([O-])OCC[NH2+]C)OC(=O)CCCCCCC/C=C\C/C=C\CCCCC
- S-adenosyl-L-methionine [S-adenosyl-L-methionine zwitterion]: CHEBI:59789; formula C15H23N6O5S, charge 1; SMILES C[S+](CC[C@H]([NH3+])C(=O)[O-])C[C@H]1O[C@@H](n2cnc3c(N)ncnc32)[C@H](O)[C@@H]1O
Right side:
- 1,2-di-(9Z,12Z-octadecadienoyl)-sn-glycero-3-phospho-N,N-dimethylethanolamine [1,2-di-(9Z,12Z-octadecadienoyl)-sn-glycero-3-phospho-N,N-dimethylethanolamine zwitterion]: CHEBI:189849; formula C43H78NO8P, charge 0; SMILES CCCCC/C=C\C/C=C\CCCCCCCC(=O)OC[C@H](COP(=O)([O-])OCC[NH+](C)C)OC(=O)CCCCCCC/C=C\C/C=C\CCCCC
- S-adenosyl-L-homocysteine [S-adenosyl-L-homocysteine zwitterion]: CHEBI:57856; formula C14H20N6O5S, charge 0; SMILES Nc1ncnc2c1ncn2[C@@H]1O[C@H](CSCC[C@H]([NH3+])C(=O)[O-])[C@@H](O)[C@H]1O
- H(+) [hydron]: CHEBI:15378; formula H, charge 1; SMILES [H+]
Reaction SMILES (left to right): CCCCC/C=C\C/C=C\CCCCCCCC(=O)OC[C@H](COP(=O)([O-])OCC[NH2+]C)OC(=O)CCCCCCC/C=C\C/C=C\CCCCC.C[S+](CC[C@H]([NH3+])C(=O)[O-])C[C@H]1O[C@@H](N2C=NC3=C2N=CN=C3N)[C@H](O)[C@@H]1O>>CCCCC/C=C\C/C=C\CCCCCCCC(=O)OC[C@H](COP(=O)([O-])OCC[NH+](C)C)OC(=O)CCCCCCC/C=C\C/C=C\CCCCC.NC1=NC=NC2=C1N=CN2[C@@H]1O[C@H](CSCC[C@H]([NH3+])C(=O)[O-])[C@@H](O)[C@H]1O.[H+]
Status: approved, chemically balanced.
Gene Ontology function: GO:0000773 phosphatidyl-N-methylethanolamine N-methyltransferase activity
Specific form of: a 1,2-diacyl-sn-glycero-3-phospho-N-methylethanolamine + S-adenosyl-L-methionine = a 1,2-diacyl-sn-glycero-3-phospho-N,N-dimethylethanolamine + S-adenosyl-L-homocysteine + H(+) (RHEA:32735)

Enzymes curated in Swiss-Prot (4 proteins, 4 organisms):
- Bos taurus (Bovine): PEMT, Phosphatidylethanolamine N-methyltransferase (Q7YRH6; physiological direction left-to-right; by similarity)
- Homo sapiens (Human): PEMT, Phosphatidylethanolamine N-methyltransferase (Q9UBM1; physiological direction left-to-right; by similarity)
- Mus musculus (Mouse): Pemt, Phosphatidylethanolamine N-methyltransferase (Q61907; physiological direction left-to-right; by similarity)
- Rattus norvegicus (Rat): Pemt, Phosphatidylethanolamine N-methyltransferase (Q08388; physiological direction left-to-right; curator inference; PMID:3182818)

Literature: PMID:3182818
